Histidine metabolism in Plasmodium cynomolgi strain B
Subsystem of iAM_Pc455, a genome-scale metabolic model of Plasmodium cynomolgi strain B. It holds 2 reactions and 3 genes.
The model file names no subsystems; reactions are grouped by the subsystem or pathway that their identifiers have in BiGG, VMH, KEGG or MetaCyc, so a group may be only a fragment of its pathway.

1. Allantoate amidinohydrolase  reversible, EC 3.5.3.4
   Allantoate + H2O ⇌ (-)-Ureidoglycolate + Urea  (cytosol)
   Genes: PCYB_127460

2. Phosphoribosylpyrophosphate synthetase, EC 2.7.6.1
   ATP + Alpha-D-Ribose 5-phosphate ⇌ AMP + H+ + 5-Phospho-alpha-D-ribose 1-diphosphate  (cytosol)
   Genes: PCYB_123480 or PCYB_123770